# Sertaconazole (INN)
KEGG drug D06883

Properties
  Formula: C20H15Cl3N2OS
  Exact mass: 435.9971
  Mol weight: 437.77

Efficacy
  Antifungal

Targets
  sterol 14alpha-demethylase

Interactions
  Drug interaction

Class
  Antifungal
  DG01883  Imidazole antifungal

Classification
  Anatomical Therapeutic Chemical (ATC) classification > D DERMATOLOGICALS > D01 ANTIFUNGALS FOR DERMATOLOGICAL USE > D01A ANTIFUNGALS FOR TOPICAL USE > D01AC Imidazole and triazole derivatives > D01AC14 Sertaconazole
  Anatomical Therapeutic Chemical (ATC) classification > G GENITO URINARY SYSTEM AND SEX HORMONES > G01 GYNECOLOGICAL ANTIINFECTIVES AND ANTISEPTICS > G01A ANTIINFECTIVES AND ANTISEPTICS, EXCL. COMBINATIONS WITH CORTICOSTEROIDS > G01AF Imidazole derivatives > G01AF19 Sertaconazole
  Drug groups > Antifungal > DG01883  Imidazole antifungal > DG00370  Sertaconazole
  Antimicrobials > Antifungals > Ergosterol biosynthesis inhibitor > Imidazole

Comment
  Imidazole derivative
  ATC code: D01AC14 G01AF19
  Chemical structure group: DG00370
  Product (DG00370): D08510<US>

Cross-references
  CAS: 99592-32-2
  PubChem: 49661783
  ChEBI: 82866
  LigandBox: D06883
  NIKKAJI: J369.930G
